Organism: Homo sapiens
Source: miRTarBase
Content: experimentally tested microRNA to target interactions; genes are those of the organism named

Repressed targets with strong evidence (2):
- PPP1R1A (protein phosphatase 1 regulatory inhibitor subunit 1A): Luciferase reporter assay, qRT-PCR; PMID 31797701
- HOXC-AS3 (HOXC cluster antisense RNA 3): Luciferase reporter assay, qRT-PCR; PMID 31797701

Weak evidence from HITS-CLIP, PMID 19536157 (5):
- ADCY5 (adenylate cyclase 5)
- PPP3CC (protein phosphatase 3 catalytic subunit gamma)
- SLC24A2 (solute carrier family 24 member 2)
- THBS2 (thrombospondin 2)
- TMEM178B (transmembrane protein 178B)

Weak evidence from HITS-CLIP, PMID 23313552 (2):
CCND1, KLHL26

Weak evidence from HITS-CLIP, PMID 23824327 (16):
MLXIP ADCY2 CCDC93 SCML2 PYCARD RNF24 RDH10 NDUFA7 CLSTN3 MAPKAPK5 NR2E1 PTGFRN TOX4 MSRB2 UBE2F SLC25A34

Weak evidence from HITS-CLIP, PMID 27418678 (1):
- GNA11 (G protein subunit alpha 11)

Weak evidence from PAR-CLIP, PMID 20371350 (7):
- TAL1 (TAL bHLH transcription factor 1, erythroid differentiation factor)
- ZBTB18 (zinc finger and BTB domain containing 18)
- EFHC1 (EF-hand domain containing 1)
- NF2 (NF2, moesin-ezrin-radixin like (MERLIN) tumor suppressor)
- HNRNPF (heterogeneous nuclear ribonucleoprotein F)
- PYGB (glycogen phosphorylase B)
- SRSF2 (serine and arginine rich splicing factor 2)

Weak evidence from PAR-CLIP, PMID 21572407 (3):
ARPP19, C19orf47, SUMF2

Weak evidence from PAR-CLIP, PMID 22012620 (7):
AMDHD2, HOXA13, NSD1, NUP93, SLC37A3, TMEM64, TRUB1

Weak evidence from PAR-CLIP, PMID 22100165 (4):
- ZC3H12A (zinc finger CCCH-type containing 12A)
- TMEM154 (transmembrane protein 154)
- SRPK1 (SRSF protein kinase 1)
- ZNF439 (zinc finger protein 439)

Weak evidence from PAR-CLIP, PMID 22291592 (2):
- ANG (angiogenin)
- DGCR6L (DiGeorge syndrome critical region gene 6 like)

Weak evidence from PAR-CLIP, PMID 23446348 (4):
TARP ZNF70 INTS2 EFCAB5

Weak evidence from PAR-CLIP, PMID 23592263 (11):
- LETMD1 (LETM1 domain containing 1)
- CDK6 (cyclin dependent kinase 6)
- THEM6 (thioesterase superfamily member 6)
- LTBP2 (latent transforming growth factor beta binding protein 2)
- EDEM1 (ER degradation enhancing alpha-mannosidase like protein 1)
- TACC2 (transforming acidic coiled-coil containing protein 2)
- KSR2 (kinase suppressor of ras 2)
- RECK (reversion inducing cysteine rich protein with kazal motifs)
- TOR2A (torsin family 2 member A)
- KIF21B (kinesin family member 21B)
- SREK1IP1 (SREK1 interacting protein 1)

Weak evidence from PAR-CLIP, PMID 23708386 (2):
CNGA2, ATG7

Weak evidence from PAR-CLIP, PMID 26701625 (6):
- ERRFI1 (ERBB receptor feedback inhibitor 1)
- IBA57 (iron-sulfur cluster assembly factor IBA57)
- LIF (LIF interleukin 6 family cytokine)
- TBC1D20 (TBC1 domain family member 20)
- ULBP2 (UL16 binding protein 2)
- YKT6 (YKT6 vesicular SNARE protein)

Weak evidence from PAR-CLIP, PMID 27292025 (3):
- GALNT6 (polypeptide N-acetylgalactosaminyltransferase 6)
- PSD (pleckstrin and Sec7 domain containing)
- SDK2 (sidekick cell adhesion molecule 2)

microRNA: hsa-miR-3922-5p
